Equation: N-hydroxyputrescine + acetyl-CoA = N(1)-acetyl-N(1)-hydroxyputrescine + CoA
Participants:
- N-hydroxyputrescine [N-hydroxyputrescine(1+)]: CHEBI:180909; formula C4H13N2O, charge 1; SMILES [NH3+]CCCCNO
- acetyl-CoA [acetyl-CoA(4−)]: CHEBI:57288; formula C23H34N7O17P3S, charge -4; SMILES CC(=O)SCCNC(=O)CCNC(=O)[C@H](O)C(C)(C)COP(=O)([O-])OP(=O)([O-])OC[C@H]1O[C@@H](n2cnc3c(N)ncnc32)[C@H](O)[C@@H]1OP(=O)([O-])[O-]
- N(1)-acetyl-N(1)-hydroxyputrescine [N1-acetyl-N1-hydroxyputrescine(1+)]: CHEBI:229591; formula C6H15N2O2, charge 1; SMILES CC(=O)N(O)CCCC[NH3+]
- CoA [coenzyme A(4−)]: CHEBI:57287; formula C21H32N7O16P3S, charge -4; SMILES CC(C)(COP(=O)([O-])OP(=O)([O-])OC[C@H]1O[C@@H](n2cnc3c(N)ncnc32)[C@H](O)[C@@H]1OP(=O)([O-])[O-])[C@@H](O)C(=O)NCCC(=O)NCCS
Reaction SMILES (left to right): [NH3+]CCCCNO.CC(=O)SCCNC(=O)CCNC(=O)[C@H](O)C(C)(C)COP(=O)([O-])OP(=O)([O-])OC[C@H]1O[C@@H](N2C=NC3=C2N=CN=C3N)[C@H](O)[C@@H]1OP(=O)([O-])[O-]>>CC(=O)N(O)CCCC[NH3+].CC(C)(COP(=O)([O-])OP(=O)([O-])OC[C@H]1O[C@@H](N2C=NC3=C2N=CN=C3N)[C@H](O)[C@@H]1OP(=O)([O-])[O-])[C@@H](O)C(=O)NCCC(=O)NCCS
Status: approved, chemically balanced.

Enzymes curated in Swiss-Prot (1 proteins, 1 organisms):
- Acinetobacter baumannii (strain ATCC 17978 / DSM 105126 / CIP 53.77 / LMG 1025 / NCDC KC755 / 5377): fbsK (P0DXD7; physiological direction left-to-right; experimental; PMID:36122366)

Literature: PMID:36122366

Enzyme classification: EC 2.3.1.316, N-hydroxyputrescine acetyltransferase
Cross-references: MetaCyc RXN-24273
Rhea entry RHEA:79183.
